Relations of Homo sapiens RPS6KA4 in HumanCyc, through Pathway Commons
These relations were computed from reaction records, so a cited paper may support only one of the underlying steps.

RPS6KA4 catalyses a step that follows the step catalysed by OGA [PMID 11788610].